MNXR121639: reaction in the MetaNetX namespace

Reaction: a tetrahydrofolate (MNXM13027) + formaldehyde (MNXM1364673) = a 5,10-methylenetetrahydrofolate (MNXM162297) + H2O (WATER)
Not balanced or not checked.
Compounds:
- a tetrahydrofolate (MNXM13027; metacycM:THF-GLU-N), C19H21N7O5*, charge -1, SMILES [*]C(=O)CC[C@H](NC(=O)C1=CC=C(NC[C@H]2CNC3=C(N2)C(=O)NC(N)=N3)C=C1)C(=O)[O-]
- formaldehyde (MNXM1364673; chebi:16842), CH2O, charge 0, SMILES [H]C([H])=O
- a 5,10-methylenetetrahydrofolate (MNXM162297; metacycM:METHYLENE-THF-GLU-N), C20H21N7O5*, charge -1, SMILES [*]C(=O)CC[C@H](NC(=O)C1=CC=C(N2C[C@H]3CNC4=C(C(=O)NC(N)=N4)N3C2)C=C1)C(=O)[O-]
- H2O (WATER; mnx:WATER), H2O, charge 0, SMILES [H]O[H]

The same reaction in each source database:
- MetaCyc RXN-2881: formaldehyde + a tetrahydrofolate => a 5,10-methylenetetrahydrofolate + H2O
